Reactions recorded in BMDB (Bos taurus)

DG(18:3(9Z,12Z,15Z)/22:4(7Z,10Z,13Z,16Z)/0:0) + Clupanodonyl CoA => TG(18:3(9Z,12Z,15Z)/22:4(7Z,10Z,13Z,16Z)/22:5(7Z,10Z,13Z,16Z,19Z)) + Coenzyme A; enzyme: diacylglycerol o-acyltransferase 1
DG(18:3(9Z,12Z,15Z)/22:5(4Z,7Z,10Z,13Z,16Z)/0:0) + Clupanodonyl CoA => TG(18:3(9Z,12Z,15Z)/22:5(4Z,7Z,10Z,13Z,16Z)/22:5(7Z,10Z,13Z,16Z,19Z)) + Coenzyme A; enzyme: diacylglycerol o-acyltransferase 1
DG(18:3(9Z,12Z,15Z)/22:5(7Z,10Z,13Z,16Z,19Z)/0:0) + Clupanodonyl CoA => TG(18:3(9Z,12Z,15Z)/22:5(7Z,10Z,13Z,16Z,19Z)/22:5(7Z,10Z,13Z,16Z,19Z)) + Coenzyme A; enzyme: diacylglycerol o-acyltransferase 1
DG(18:4(6Z,9Z,12Z,15Z)/18:4(6Z,9Z,12Z,15Z)/0:0) + Clupanodonyl CoA => TG(18:4(6Z,9Z,12Z,15Z)/18:4(6Z,9Z,12Z,15Z)/22:5(7Z,10Z,13Z,16Z,19Z)) + Coenzyme A; enzyme: diacylglycerol o-acyltransferase 1
DG(18:4(6Z,9Z,12Z,15Z)/20:0/0:0) + Clupanodonyl CoA => TG(18:4(6Z,9Z,12Z,15Z)/20:0/22:5(7Z,10Z,13Z,16Z,19Z)) + Coenzyme A; enzyme: diacylglycerol o-acyltransferase 1
DG(18:4(6Z,9Z,12Z,15Z)/20:1(11Z)/0:0) + Clupanodonyl CoA => TG(18:4(6Z,9Z,12Z,15Z)/20:1(11Z)/22:5(7Z,10Z,13Z,16Z,19Z)) + Coenzyme A; enzyme: diacylglycerol o-acyltransferase 1
DG(18:4(6Z,9Z,12Z,15Z)/20:2(11Z,14Z)/0:0) + Clupanodonyl CoA => TG(18:4(6Z,9Z,12Z,15Z)/20:2n6/22:5(7Z,10Z,13Z,16Z,19Z)) + Coenzyme A; enzyme: diacylglycerol o-acyltransferase 1
DG(18:4(6Z,9Z,12Z,15Z)/20:3(5Z,8Z,11Z)/0:0) + Clupanodonyl CoA => TG(18:4(6Z,9Z,12Z,15Z)/20:3(5Z,8Z,11Z)/22:5(7Z,10Z,13Z,16Z,19Z)) + Coenzyme A; enzyme: diacylglycerol o-acyltransferase 1
DG(18:4(6Z,9Z,12Z,15Z)/20:3(8Z,11Z,14Z)/0:0) + Clupanodonyl CoA => TG(18:4(6Z,9Z,12Z,15Z)/20:3n6/22:5(7Z,10Z,13Z,16Z,19Z)) + Coenzyme A; enzyme: diacylglycerol o-acyltransferase 1
DG(18:4(6Z,9Z,12Z,15Z)/20:4(5Z,8Z,11Z,14Z)/0:0) + Clupanodonyl CoA => TG(18:4(6Z,9Z,12Z,15Z)/20:4(5Z,8Z,11Z,14Z)/22:5(7Z,10Z,13Z,16Z,19Z)) + Coenzyme A; enzyme: diacylglycerol o-acyltransferase 1
DG(18:4(6Z,9Z,12Z,15Z)/20:4(8Z,11Z,14Z,17Z)/0:0) + Clupanodonyl CoA => TG(18:4(6Z,9Z,12Z,15Z)/20:4(8Z,11Z,14Z,17Z)/22:5(7Z,10Z,13Z,16Z,19Z)) + Coenzyme A; enzyme: diacylglycerol o-acyltransferase 1
DG(18:4(6Z,9Z,12Z,15Z)/20:5(5Z,8Z,11Z,14Z,17Z)/0:0) + Clupanodonyl CoA => TG(18:4(6Z,9Z,12Z,15Z)/20:5(5Z,8Z,11Z,14Z,17Z)/22:5(7Z,10Z,13Z,16Z,19Z)) + Coenzyme A; enzyme: diacylglycerol o-acyltransferase 1
DG(18:4(6Z,9Z,12Z,15Z)/22:0/0:0) + Clupanodonyl CoA => TG(18:4(6Z,9Z,12Z,15Z)/22:0/22:5(7Z,10Z,13Z,16Z,19Z)) + Coenzyme A; enzyme: diacylglycerol o-acyltransferase 1
DG(18:4(6Z,9Z,12Z,15Z)/22:1(13Z)/0:0) + Clupanodonyl CoA => TG(18:4(6Z,9Z,12Z,15Z)/22:1(13Z)/22:5(7Z,10Z,13Z,16Z,19Z)) + Coenzyme A; enzyme: diacylglycerol o-acyltransferase 1
DG(18:4(6Z,9Z,12Z,15Z)/22:2(13Z,16Z)/0:0) + Clupanodonyl CoA => TG(18:4(6Z,9Z,12Z,15Z)/22:2(13Z,16Z)/22:5(7Z,10Z,13Z,16Z,19Z)) + Coenzyme A; enzyme: diacylglycerol o-acyltransferase 1
DG(18:4(6Z,9Z,12Z,15Z)/22:4(7Z,10Z,13Z,16Z)/0:0) + Clupanodonyl CoA => TG(18:4(6Z,9Z,12Z,15Z)/22:4(7Z,10Z,13Z,16Z)/22:5(7Z,10Z,13Z,16Z,19Z)) + Coenzyme A; enzyme: diacylglycerol o-acyltransferase 1
DG(18:4(6Z,9Z,12Z,15Z)/22:5(4Z,7Z,10Z,13Z,16Z)/0:0) + Clupanodonyl CoA => TG(18:4(6Z,9Z,12Z,15Z)/22:5(4Z,7Z,10Z,13Z,16Z)/22:5(7Z,10Z,13Z,16Z,19Z)) + Coenzyme A; enzyme: diacylglycerol o-acyltransferase 1
DG(18:4(6Z,9Z,12Z,15Z)/22:5(7Z,10Z,13Z,16Z,19Z)/0:0) + Clupanodonyl CoA => TG(18:4(6Z,9Z,12Z,15Z)/22:5(7Z,10Z,13Z,16Z,19Z)/22:5(7Z,10Z,13Z,16Z,19Z)) + Coenzyme A; enzyme: diacylglycerol o-acyltransferase 1
DG(20:0/20:0/0:0) + Eicosanoyl-CoA => TG(20:0/20:0/20:0) + Coenzyme A; enzyme: diacylglycerol o-acyltransferase 1
DG(20:0/20:0/0:0) + Gondoyl-CoA => TG(20:0/20:0/20:1(11Z)) + Coenzyme A; enzyme: diacylglycerol o-acyltransferase 1
DG(20:0/20:0/0:0) + 5Z,8Z,11Z,14Z-eicosatetraenonyl-CoA => TG(20:0/20:0/20:4(5Z,8Z,11Z,14Z)) + Coenzyme A; enzyme: diacylglycerol o-acyltransferase 1
DG(20:0/20:0/0:0) + Docosanoyl-CoA => TG(20:0/20:0/22:0) + Coenzyme A; enzyme: diacylglycerol o-acyltransferase 1
DG(20:0/20:0/0:0) + Erucoyl-CoA => TG(20:0/20:0/22:1(13Z)) + Coenzyme A; enzyme: diacylglycerol o-acyltransferase 1
DG(20:0/20:1(11Z)/0:0) + Gondoyl-CoA => TG(20:0/20:1(11Z)/20:1(11Z)) + Coenzyme A; enzyme: diacylglycerol o-acyltransferase 1
DG(20:0/20:1(11Z)/0:0) + 5Z,8Z,11Z,14Z-eicosatetraenonyl-CoA => TG(20:0/20:1(11Z)/20:4(5Z,8Z,11Z,14Z)) + Coenzyme A; enzyme: diacylglycerol o-acyltransferase 1
DG(20:0/20:1(11Z)/0:0) + Docosanoyl-CoA => TG(20:0/20:1(11Z)/22:0) + Coenzyme A; enzyme: diacylglycerol o-acyltransferase 1
DG(20:0/20:1(11Z)/0:0) + Erucoyl-CoA => TG(20:0/20:1(11Z)/22:1(13Z)) + Coenzyme A; enzyme: diacylglycerol o-acyltransferase 1
DG(20:0/20:3(8Z,11Z,14Z)/0:0) + Clupanodonyl CoA => TG(20:0/20:3n6/22:5(7Z,10Z,13Z,16Z,19Z)) + Coenzyme A; enzyme: diacylglycerol o-acyltransferase 1
DG(20:0/20:4(5Z,8Z,11Z,14Z)/0:0) + 5Z,8Z,11Z,14Z-eicosatetraenonyl-CoA => TG(20:0/20:4(5Z,8Z,11Z,14Z)/20:4(5Z,8Z,11Z,14Z)) + Coenzyme A; enzyme: diacylglycerol o-acyltransferase 1
DG(20:0/20:4(5Z,8Z,11Z,14Z)/0:0) + Docosanoyl-CoA => TG(20:0/20:4(5Z,8Z,11Z,14Z)/22:0) + Coenzyme A; enzyme: diacylglycerol o-acyltransferase 1
DG(20:0/20:4(5Z,8Z,11Z,14Z)/0:0) + Erucoyl-CoA => TG(20:0/20:4(5Z,8Z,11Z,14Z)/22:1(13Z)) + Coenzyme A; enzyme: diacylglycerol o-acyltransferase 1
DG(20:0/20:4(5Z,8Z,11Z,14Z)/0:0) + Clupanodonyl CoA => TG(20:0/20:4(5Z,8Z,11Z,14Z)/22:5(7Z,10Z,13Z,16Z,19Z)) + Coenzyme A; enzyme: diacylglycerol o-acyltransferase 1
DG(20:0/20:4(5Z,8Z,11Z,14Z)/0:0) + Tetracosanoyl-CoA => TG(20:0/20:4(5Z,8Z,11Z,14Z)/24:0) + Coenzyme A; enzyme: diacylglycerol o-acyltransferase 1
DG(20:0/20:4(8Z,11Z,14Z,17Z)/0:0) + Docosanoyl-CoA => TG(20:0/20:4(8Z,11Z,14Z,17Z)/22:0) + Coenzyme A; enzyme: diacylglycerol o-acyltransferase 1
DG(20:0/20:4(8Z,11Z,14Z,17Z)/0:0) + Erucoyl-CoA => TG(20:0/20:4(8Z,11Z,14Z,17Z)/22:1(13Z)) + Coenzyme A; enzyme: diacylglycerol o-acyltransferase 1
DG(20:0/20:4(8Z,11Z,14Z,17Z)/0:0) + Clupanodonyl CoA => TG(20:0/20:4(8Z,11Z,14Z,17Z)/22:5(7Z,10Z,13Z,16Z,19Z)) + Coenzyme A; enzyme: diacylglycerol o-acyltransferase 1
DG(20:0/20:4(8Z,11Z,14Z,17Z)/0:0) + Tetracosanoyl-CoA => TG(20:0/20:4(8Z,11Z,14Z,17Z)/24:0) + Coenzyme A; enzyme: diacylglycerol o-acyltransferase 1
DG(20:0/20:5(5Z,8Z,11Z,14Z,17Z)/0:0) + Docosanoyl-CoA => TG(20:0/20:5(5Z,8Z,11Z,14Z,17Z)/22:0) + Coenzyme A; enzyme: diacylglycerol o-acyltransferase 1
DG(20:0/20:5(5Z,8Z,11Z,14Z,17Z)/0:0) + Erucoyl-CoA => TG(20:0/20:5(5Z,8Z,11Z,14Z,17Z)/22:1(13Z)) + Coenzyme A; enzyme: diacylglycerol o-acyltransferase 1
DG(20:0/20:5(5Z,8Z,11Z,14Z,17Z)/0:0) + Clupanodonyl CoA => TG(20:0/20:5(5Z,8Z,11Z,14Z,17Z)/22:5(7Z,10Z,13Z,16Z,19Z)) + Coenzyme A; enzyme: diacylglycerol o-acyltransferase 1
DG(20:0/20:5(5Z,8Z,11Z,14Z,17Z)/0:0) + Tetracosanoyl-CoA => TG(20:0/20:5(5Z,8Z,11Z,14Z,17Z)/24:0) + Coenzyme A; enzyme: diacylglycerol o-acyltransferase 1
DG(20:0/22:0/0:0) + Docosanoyl-CoA => TG(20:0/22:0/22:0) + Coenzyme A; enzyme: diacylglycerol o-acyltransferase 1
DG(20:0/22:0/0:0) + Erucoyl-CoA => TG(20:0/22:0/22:1(13Z)) + Coenzyme A; enzyme: diacylglycerol o-acyltransferase 1
DG(20:0/22:1(13Z)/0:0) + Erucoyl-CoA => TG(20:0/22:1(13Z)/22:1(13Z)) + Coenzyme A; enzyme: diacylglycerol o-acyltransferase 1
DG(20:0/22:2(13Z,16Z)/0:0) + Clupanodonyl CoA => TG(20:0/22:2(13Z,16Z)/22:5(7Z,10Z,13Z,16Z,19Z)) + Coenzyme A; enzyme: diacylglycerol o-acyltransferase 1
DG(20:0/22:2(13Z,16Z)/0:0) + Tetracosanoyl-CoA => TG(20:0/22:2(13Z,16Z)/24:0) + Coenzyme A; enzyme: diacylglycerol o-acyltransferase 1
DG(20:0/22:4(7Z,10Z,13Z,16Z)/0:0) + Clupanodonyl CoA => TG(20:0/22:4(7Z,10Z,13Z,16Z)/22:5(7Z,10Z,13Z,16Z,19Z)) + Coenzyme A; enzyme: diacylglycerol o-acyltransferase 1
DG(20:0/22:4(7Z,10Z,13Z,16Z)/0:0) + Tetracosanoyl-CoA => TG(20:0/22:4(7Z,10Z,13Z,16Z)/24:0) + Coenzyme A; enzyme: diacylglycerol o-acyltransferase 1
DG(20:0/22:5(4Z,7Z,10Z,13Z,16Z)/0:0) + Clupanodonyl CoA => TG(20:0/22:5(4Z,7Z,10Z,13Z,16Z)/22:5(7Z,10Z,13Z,16Z,19Z)) + Coenzyme A; enzyme: diacylglycerol o-acyltransferase 1
DG(20:0/22:5(4Z,7Z,10Z,13Z,16Z)/0:0) + Tetracosanoyl-CoA => TG(20:0/22:5(4Z,7Z,10Z,13Z,16Z)/24:0) + Coenzyme A; enzyme: diacylglycerol o-acyltransferase 1
DG(20:0/22:5(7Z,10Z,13Z,16Z,19Z)/0:0) + Clupanodonyl CoA => TG(20:0/22:5(7Z,10Z,13Z,16Z,19Z)/22:5(7Z,10Z,13Z,16Z,19Z)) + Coenzyme A; enzyme: diacylglycerol o-acyltransferase 1
DG(20:0/22:5(7Z,10Z,13Z,16Z,19Z)/0:0) + Tetracosanoyl-CoA => TG(20:0/22:5(7Z,10Z,13Z,16Z,19Z)/24:0) + Coenzyme A; enzyme: diacylglycerol o-acyltransferase 1
DG(20:0/22:6(4Z,7Z,10Z,13Z,16Z,19Z)/0:0) + Tetracosanoyl-CoA => TG(20:0/22:6(4Z,7Z,10Z,13Z,16Z,19Z)/24:0) + Coenzyme A; enzyme: diacylglycerol o-acyltransferase 1
DG(20:1(11Z)/20:1(11Z)/0:0) + Gondoyl-CoA => TG(20:1(11Z)/20:1(11Z)/20:1(11Z)) + Coenzyme A; enzyme: diacylglycerol o-acyltransferase 1
DG(20:1(11Z)/20:1(11Z)/0:0) + 5Z,8Z,11Z,14Z-eicosatetraenonyl-CoA => TG(20:1(11Z)/20:1(11Z)/20:4(5Z,8Z,11Z,14Z)) + Coenzyme A; enzyme: diacylglycerol o-acyltransferase 1
DG(20:1(11Z)/20:1(11Z)/0:0) + Docosanoyl-CoA => TG(20:1(11Z)/20:1(11Z)/22:0) + Coenzyme A; enzyme: diacylglycerol o-acyltransferase 1
DG(20:1(11Z)/20:1(11Z)/0:0) + Erucoyl-CoA => TG(20:1(11Z)/20:1(11Z)/22:1(13Z)) + Coenzyme A; enzyme: diacylglycerol o-acyltransferase 1
DG(20:1(11Z)/20:1(11Z)/0:0) + Clupanodonyl CoA => TG(20:1(11Z)/20:1(11Z)/22:5(7Z,10Z,13Z,16Z,19Z)) + Coenzyme A; enzyme: diacylglycerol o-acyltransferase 1
DG(20:1(11Z)/20:2(11Z,14Z)/0:0) + 5Z,8Z,11Z,14Z-eicosatetraenonyl-CoA => TG(20:1(11Z)/20:2n6/20:4(5Z,8Z,11Z,14Z)) + Coenzyme A; enzyme: diacylglycerol o-acyltransferase 1
DG(20:1(11Z)/20:2(11Z,14Z)/0:0) + Erucoyl-CoA => TG(20:1(11Z)/20:2n6/22:1(13Z)) + Coenzyme A; enzyme: diacylglycerol o-acyltransferase 1